Target: TSR2
Organism: Homo sapiens
Identifier: Q969E8
Protein name: Pre-rRNA-processing protein TSR2 homolog

Regulation collected from pathway and interaction resources:
Binding partners, no direction known: GABARAP [HINT, HuRI, IntAct; PMID 20562859, 32296183]; GABARAPL2 [HINT, HuRI, IntAct; PMID 20562859, 25416956, 32296183]; RPS26 [BioGRID, HINT, HPRD, HuRI, IntAct, SPIKE; PMID 30201955, 35271311, 16189514, 19060904, 25416956, 32296183, 17145710]; ZBTB9 [HuRI, IntAct; PMID 25416956, 32296183]

Intercellular roles and location: intracellular